Pathway: UDP-4-deoxy-4-formamido-beta-L-arabinose biosynthesis
Organism: Escherichia coli (strain 55989 / EAEC)

Class: Nucleotide-sugar biosynthesis

Sub-pathway: UDP-4-deoxy-4-formamido-beta-L-arabinose from UDP-alpha-D-glucuronate
Step 1 of 3: Bifunctional polymyxin resistance protein ArnA, gene arnA (EC55989_2501), UniProt B7LAS0, EC 2.1.2.13, 1.1.1.305
  UDP-alpha-D-glucuronate + NAD(+) = UDP-beta-L-threo-pentopyranos-4-ulose + CO2 + NADH [RHEA:24702]
  UDP-4-amino-4-deoxy-beta-L-arabinose + (6R)-10-formyltetrahydrofolate = UDP-4-deoxy-4-formamido-beta-L-arabinose + (6S)-5,6,7,8-tetrahydrofolate + H(+) [RHEA:24706]
  Function: Bifunctional enzyme that catalyzes the oxidative decarboxylation of UDP-glucuronic acid (UDP-GlcUA) to UDP-4-keto-arabinose (UDP-Ara4O) and the addition of a formyl group to UDP-4-amino-4-deoxy-L-arabinose (UDP-L-Ara4N) to form UDP-L-4-formamido-arabinose (UDP-L-Ara4FN). The modified arabinose is attached to lipid A and is required for resistance to polymyxin and cationic antimicrobial peptides.
  Evidence for the pathway: by sequence model
Step 2 of 3: UDP-4-amino-4-deoxy-L-arabinose--oxoglutarate aminotransferase, gene arnB (EC55989_2499), UniProt B7LAR8, EC 2.6.1.87
  UDP-4-amino-4-deoxy-beta-L-arabinose + 2-oxoglutarate = UDP-beta-L-threo-pentopyranos-4-ulose + L-glutamate [RHEA:24710]
  Cofactors: pyridoxal 5'-phosphate
  Evidence for the pathway: by sequence model
Step 3 of 3: Bifunctional polymyxin resistance protein ArnA, gene arnA (EC55989_2501), UniProt B7LAS0, EC 2.1.2.13, 1.1.1.305
  UDP-alpha-D-glucuronate + NAD(+) = UDP-beta-L-threo-pentopyranos-4-ulose + CO2 + NADH [RHEA:24702]
  UDP-4-amino-4-deoxy-beta-L-arabinose + (6R)-10-formyltetrahydrofolate = UDP-4-deoxy-4-formamido-beta-L-arabinose + (6S)-5,6,7,8-tetrahydrofolate + H(+) [RHEA:24706]
  Evidence for the pathway: by sequence model
